Flavonoid biosynthetic pathway in Arabidopsis seed
Metabolite profiling and quantitative genetics of natural variation for flavonoids in Arabidopsis . Jean-Marc Routaboul, et al. J Exp Bot. 2012 Jun 13;63(10):3749-3764. PMC3388840, F1

The flavonoid biosynthetic pathway in Arabidopsis seed. The different steps leading to the formation of flavonoids in Arabidopsis seed are indicated by arrows. Major flavonoids are indicated in bold. Mutants for enzymatic steps are indicated in red lower case italic letters. Regulatory proteins are given in parentheses beside their target genes that are shown in upper case letters. ANR, anthocyanidin reductase; ANS, anthocyanidin synthase (LDOX, leucoanthocyanidin dioxygenase); CE, condensing enzyme; CHI, chalcone isomerase; CHS, chalcone synthase; DFR, dihydroflavonol-4-reductase; F3H, flavonol 3-hydroxylase, F3'H, flavonoid 3'-hydroxylase, FLS, flavonol synthase; glc, glucose; GST, gluthatione S-transferase; GT, glycosyltransferase; hex, hexose; OMT, methyltransferase; PPO, polyphenol oxydase; rha, rhamnose; RT, rhamnosyltransferase; SGT, UDPglucose:sterol glucosyltransferase. Steps that still need to be characterized are indicated in green with a question mark.

Automatic matches of the figure's words to Homo sapiens gene names (unchecked): MYBL2, GSTT2, GSTZ1, MYB, GSTO2, PPOX, HHEX, GSTO1, GSTP1, SGTA, GSTM5, LYST, GSTT2B, DHX9, ANKRD11, GSTM4, GSTA5, GSTA3, GSTM1, GSTA1, GSTA2, GSTM2, GSTK1, GSTA4, GSTM3
